iECUMN_1333: Transport Outer Membrane
Organism: Escherichia coli UMN026
1 reaction and 5 genes.

- H+ [periplasm] + Salmochelin-S4-Fe-III [extracellular space] -> H+ [cytosol] + Salmochelin-S4-Fe-III [periplasm]. Salmochelin S4 Fe III transport via ton system extracellular, encoded by (fepA [ECUMN_0676] or cirA [ECUMN_2490]) and (tonB [ECUMN_1551] and exbD [ECUMN_3490] and exbB [ECUMN_3491]). MetaNetX MNXR104258.

Genes: fepA, cirA, tonB, exbD, exbB